MRPL22: pathway-derived functional interactions
Reactome functional interaction network. Organism: Homo sapiens.

MRPL22 is acted on by [catalysis, same complex, shared input] AURKAIP1, CHCHD1, DAP3, ERAL1, KGD4, MRPS10, MRPS11, MRPS12, MRPS14, MRPS15, MRPS16, MRPS17, MRPS18A, MRPS18B, MRPS18C, MRPS2, MRPS21, MRPS22, MRPS23, MRPS24, MRPS25, MRPS26, MRPS27, MRPS28, MRPS30, MRPS31, MRPS33, MRPS34, MRPS35, MRPS5, MRPS6, MRPS7, MRPS9, PTCD3.
MRPL22 is acted on by [catalysis, shared input] MTIF2, MTIF3.
MRPL22 is functionally linked, without direction, to [same complex, shared input] GFM1, GFM2, MRPL58, MRRF, MTRF1L, TUFM.
MRPL22 is functionally linked, without direction, to [same complex] GADD45GIP1, MRPL1, MRPL10, MRPL11, MRPL12, MRPL13, MRPL14, MRPL15, MRPL16, MRPL17, MRPL18, MRPL19, MRPL2, MRPL20, MRPL21, MRPL23, MRPL24, MRPL27, MRPL28, MRPL3, MRPL30, MRPL32, MRPL33, MRPL34, MRPL35, MRPL36, MRPL37, MRPL38, MRPL39, MRPL4, MRPL40, MRPL41, MRPL42, MRPL43, MRPL44, MRPL45, MRPL46, MRPL47, MRPL48, MRPL49, MRPL50, MRPL51, MRPL52, MRPL53, MRPL54, MRPL55, MRPL57, MRPL9, OXA1L.